Caption: BRAF inhibitor pathway. BRAF inhibitors block the mitogen-activated protein kinase pathway thus increasing melanocyte antigen presentation, which is recognized by T-lymphocytes and leads to increased antitumor response by activating transcription factors and increasing proliferation of lymphocytes.
Paper: Update on benefit of immunotherapy and targeted therapy in melanoma: the changing landscape. Neeharika Srivastava, et al. Cancer Manag Res. 2014;6:279-289. PMC4073973, F2
Pathway figure: BRAF inhibitor pathway
